Ortholog: nicotinamide-nucleotide amidase
KEGG ortholog K03742
Symbol: pncC
EC: 3.5.1.42

[Reactions catalysed]
  Nicotinamide D-ribonucleotide + H2O <=> Nicotinate D-ribonucleotide + Ammonia (R02322)

[Pathways]
  Nicotinate and nicotinamide metabolism (map00760)
  Metabolic pathways (map01100)

[Functional classification]
  Enzymes > 3. Hydrolases > 3.5  Acting on carbon-nitrogen bonds, other than peptide bonds > 3.5.1  In linear amides > 3.5.1.42  nicotinamide-nucleotide amidase

[Cross-references]
  COG: COG1058 COG1546
  GO: 0019159

[References]
  Galeazzi L et al. Identification of nicotinamide mononucleotide deamidase of the bacterial pyridine nucleotide cycle reveals a novel broadly conserved amidohydrolase family. J Biol Chem 286:40365-75 (2011) doi:10.1074/jbc.M111.275818
